Drug: Milveterol hydrochloride (USAN)
KEGG drug D08945

## Properties
Formula: C25H29N3O4. HCl
Exact mass: 471.1925
Mol weight: 471.97

## Efficacy
Bronchodilator, beta2-Adrenergic receptor agonist

## Targets
ADRB2

## Pathways of the targets
Calcium signaling pathway (hsa04020)
cAMP signaling pathway (hsa04024)
Neuroactive ligand-receptor interaction (hsa04080)

## Interactions
Drug interaction

## Class
Cardiovascular agent
DG01456  Adrenergic receptor agonist
DG01455  beta-Adrenergic receptor agonist
DG01452  beta2-Adrenergic receptor agonist

## Classification
Drug groups > Cardiovascular agent > DG01456  Adrenergic receptor agonist > DG01455  beta-Adrenergic receptor agonist > DG01452  beta2-Adrenergic receptor agonist
Target-based classification of drugs > G Protein-coupled receptors > Rhodopsin family > Adrenaline > ADRB2

## Comment
Phenethylamine derivative
long-acting beta2 agonist (LABA)
Asthma and chronic obstructive pulmonary disease

## Cross-references
CAS: 804518-03-4
PubChem: 96025628
LigandBox: D08945
